ADE57 (SGD:S000003203)
Organism: Saccharomyces cerevisiae S288C
Type: Gene Ontology causal activity model

Annotated activities:
- ADE57 acts in purine nucleobase metabolic process [PMID 9148957]
- ADE57 has phosphoribosylamine-glycine ligase activity [PMID 3097325]
- ADE57 has phosphoribosylformylglycinamidine cyclo-ligase activity [PMID 3097325]
Other statements:
- ADE57 (located in cytoplasm) [PMID 11914276]